Data on one enzyme class from the literature (BRENDA) (part 22 of 24)
Reaction: (Xylbeta(1-4))n + H2O = (Xylbeta(1-4))n-m + (Xylbeta(1-4))m

Wang, Y.; Sakka, M.; Yagi, H.; Kaneko, S.; Katsuzaki, H.; Kunitake, E.; Kimura, T.; Sakka, K. Ruminiclostridium josui Abf62A-Axe6A A tri-functional xylanolytic enzyme exhibiting alpha-l-arabinofuranosidase, endoxylanase, and acetylxylan esterase activities (2018), Enzyme Microb. Technol., 117, 1-8 .
Organisms: Ruminiclostridium josui, Ruminiclostridium josui JCM 1788
Substrates and products: no activity towards xylobiose and xylotriose [Ruminiclostridium josui, Ruminiclostridium josui JCM 1788]; xylan + H2O -> ? (birchwood and beechwood xylans) [Ruminiclostridium josui, Ruminiclostridium josui JCM 1788]; xylohexaose + H2O -> xylobiose + xylotriose + xylotetraose [Ruminiclostridium josui, Ruminiclostridium josui JCM 1788]; xylopentaose + H2O -> xylobiose + xylotriose [Ruminiclostridium josui, Ruminiclostridium josui JCM 1788]; xylotetraose + H2O -> ? (low activity) [Ruminiclostridium josui, Ruminiclostridium josui JCM 1788]
Subunits: x * 85000, SDS-PAGE [Ruminiclostridium josui]
Molecular weight: 84570 Da (calculated from sequence) [Ruminiclostridium josui]; 85000 Da (SDS-PAGE) [Ruminiclostridium josui]
pH optimum: 5.5 (RjAbf62A-Axe6A, containing all four modules but lacking the signal peptide) [Ruminiclostridium josui]; 6 (substrate: alpha-D-cellobiose octaacetate. Enzyme derivative RjAbf62A-CBM6, containing the glycoside hydrolase family 62 (GH62) catalytic module and the family 6 carbohydrate binding module (CBM6)) [Ruminiclostridium josui]
Temperature optimum: 50 °C (substrate: alpha-D-cellobiose octaacetate. Enzyme derivative RjAbf62A-CBM6, containing the glycoside hydrolase family 62 (GH62) catalytic module and the family 6 carbohydrate binding module (CBM6)) [Ruminiclostridium josui]; 55 °C (RjAbf62A-Axe6A, containing all four modules but lacking the signal peptide) [Ruminiclostridium josui]
pH stability: 5-11 (4°C, RjAbf62A-Axe6A, containing all four modules but lacking the signal peptide is stable for 16 h) [Ruminiclostridium josui]; 6-10 (4°C, enzyme derivative RjAbf62A-CBM6, containing the glycoside hydrolase family 62 (GH62) catalytic module and the family 6 carbohydrate binding module (CBM6)retains its initial activity after a 16 h incubation) [Ruminiclostridium josui]
Cloning: Abf62A-Axe6A is a modular enzyme comprising (in order from the N-terminus): an N-terminal signal peptide, a glycoside hydrolase family 62 (GH62) catalytic module, a family 6 carbohydrate binding module (CBM6), a dockerin module and an additional carbohydrate esterase family 6 catalytic module (CE6). Three Abf62A-Axe6A derivatives are constructed, overexpressed in Escherichia coli, purified, and biochemically characterized: 1. RjAbf62A-Axe6A, containing all four modules but lacking the signal peptide, 2. RjAbf62A-CBM6, containing the GH62 and CBM6 modules, and 3. RjAxe6A, containing only CE6 [Ruminiclostridium josui]

Kim, D.R.; Lim, H.K.; Lee, K.I.; Hwang, I.T. Identification of a novel cellulose-binding domain within the endo-beta-1,4-xylanase KRICT PX-3 from Paenibacillus terrae HPL-003 (2016), Enzyme Microb. Technol., 93-94, 166-173 .
Organisms: Paenibacillus terrae, Paenibacillus terrae HPL-003
Substrates and products: birchwood xylan + H2O -> ? (the absence of the xylan-binding domain results in a reduction of the enzymatic activity to one-second) [Paenibacillus terrae, Paenibacillus terrae HPL-003]
pH optimum: 5-10 (native enzyme) [Paenibacillus terrae]; 6-8 (enzyme without xylan-binding domain) [Paenibacillus terrae]
Temperature optimum: 45 °C (enzyme without xylan-binding domain) [Paenibacillus terrae]; 55 °C (native enzyme) [Paenibacillus terrae]
Thermal stability: the absence of the xylan-binding domain results in a decrement of 40% in thermostability [Paenibacillus terrae]
Cloning: expression in Escherichia coli BL21 [Paenibacillus terrae]

Shahid, S.; Tajwar, R.; Akhtar, M.W. A novel trifunctional, family GH10 enzyme from Acidothermus cellulolyticus 11B, exhibiting endo-xylanase, arabinofuranosidase and acetyl xylan esterase activities (2018), Extremophiles, 22, 109-119 .
Organisms: Acidothermus cellulolyticus, Acidothermus cellulolyticus 11B, Acidothermus cellulolyticus ATCC 43068
Substrates and products: 4-nitrophenyl acetate + H2O -> 4-nitrophenol + acetate [Acidothermus cellulolyticus, Acidothermus cellulolyticus 11B, Acidothermus cellulolyticus ATCC 43068]; 4-nitrophenyl alpha-L-arabinofuranoside + H2O -> 4-nitrophenol + alpha-L-arabinofuranose [Acidothermus cellulolyticus]; beechwood xylan + H2O -> xylobiose + xylotriose (best substrate) [Acidothermus cellulolyticus]; beechwood xylan + H2O -> xylobiose + xylose + ? (best substrate) [Acidothermus cellulolyticus]; birchwood xylan + H2O -> xylobiose + ? [Acidothermus cellulolyticus]; birchwood xylan + H2O -> xylobiose + xylotriose + ? [Acidothermus cellulolyticus]; insoluble xylan + H2O -> ? [Acidothermus cellulolyticus]; no activity with 4-nitrophenyl galactopyranoside, 4-nitrophenyl glucopyranoside, Avicel and carboxymethyl cellulose [Acidothermus cellulolyticus, Acidothermus cellulolyticus 11B, Acidothermus cellulolyticus ATCC 43068]; the purified recombinant enzyme Xyn10B is highly active producing xylobiose and xylose as the major end products, as well as debranching the substrates by removing arabinose and acetyl side chains. Xyn10B is a trifunctional enzyme having endo-xylanase, arabinofuranosidase and acetyl xylan esterase activities, the latter two with p-nitrophenyl arabinofuranoside and p-nitrophenyl acetate as substrates, respectively. No activity with Avicel, carboxymethyl cellulose, p-nitrophenyl galactopyranoside, and p-nitrophenyl glucopyranoside [Acidothermus cellulolyticus, Acidothermus cellulolyticus 11B, Acidothermus cellulolyticus ATCC 43068]; oat spelt xylan + H2O -> xylobiose + xylotriose + ? [Acidothermus cellulolyticus]; oat spelt xylan + H2O -> xylobiose + ? [Acidothermus cellulolyticus]; xylotetraose + H2O -> 2 xylobiose [Acidothermus cellulolyticus]; xylotriose + H2O -> xylobiose + xylose [Acidothermus cellulolyticus, Acidothermus cellulolyticus 11B, Acidothermus cellulolyticus ATCC 43068]
Metals and ions: Mg2+ (slight increase of activity at 1 mM) [Acidothermus cellulolyticus]; not influenced by Cu2+ [Acidothermus cellulolyticus]; poor effects by 1 mM of Ni2+, Ca2+, Mg2+, Fe3+, and Cu2+ [Acidothermus cellulolyticus]
Inhibitors (-): Ca2+ (about 90% residual activity at 1 mM) [Acidothermus cellulolyticus]; EDTA (about 78% residual activity at 50 mM) [Acidothermus cellulolyticus]; Mn2+ (40% inhibition at 1 mM; about 55% residual activity at 1 mM) [Acidothermus cellulolyticus]; no inhibition by 1-10 mM EDTA [Acidothermus cellulolyticus]; Ni2+ (about 95% residual activity at 1 mM) [Acidothermus cellulolyticus]; SDS (20% inhibition at 0.5%; about 78% residual activity at 0.5% (w/v)) [Acidothermus cellulolyticus]
KM: Km value for Xyn10B with 0.5% beechwood xylan is 2.5 mg/ml [Acidothermus cellulolyticus]
Specific activity: 1833 µmol/min/mg (purified recombinant enzyme, pH 6.0, 70°C, substrate beechwood xylan) [Acidothermus cellulolyticus]
Function: evolution (enzyme Xyn10B belongs to the glycoside hydrolase family 10, GH10) [Acidothermus cellulolyticus]
Subunits: x * 69000, SDS-PAGE [Acidothermus cellulolyticus]; secondary structure comparisons, overview [Acidothermus cellulolyticus]
pH optimum: 6 [Acidothermus cellulolyticus]; 6 (recombinant enzyme) [Acidothermus cellulolyticus]
pH range: 3.5-8.5 (activity range, recombinant enzyme, profile overview) [Acidothermus cellulolyticus]; 5-8 (more than 60% activity between pH 5.0 and 8.0) [Acidothermus cellulolyticus]
Temperature optimum: 70 °C [Acidothermus cellulolyticus]; 70 °C (recombinant enzyme) [Acidothermus cellulolyticus]
Temperature range: 40-85 °C (activity range, inactive below and above, recombinant enzyme, profile overview) [Acidothermus cellulolyticus]; 50-80 °C (about 60% activity at 50°C, about 750% activity at 60°C, 100% activity at 70°C, about 90% activity at 80°C, no activity at 90°C) [Acidothermus cellulolyticus]
pH stability: 5-8 (purified recombinant enzyme, stable at) [Acidothermus cellulolyticus]; 5-8 (the enzyme remains completely stable after 30 min incubation between pH 5.0 and 8.0) [Acidothermus cellulolyticus]
Thermal stability: 20-70 °C (purified recombinant enzyme, 30 min, completely stable at 20-50°C, 90% activity is retained at 60°C, and 70% at 70°C, inactivation at 80°C) [Acidothermus cellulolyticus]; 20-80 °C (the enzyme remains completely stable from 20 to 50°C, while about 90 and 70% of the activity is retained at 60 and 70°C after 30 min. The melting temperature is 80°C) [Acidothermus cellulolyticus]
Cloning: expressed in Escherichia coli BL21 Codon Plus (DE3) RIPL cells [Acidothermus cellulolyticus]; gene xyn10B, sequence comparisons, recombinant expression in Escherichia coli strain BL21 CodonPlus (RIPL) [Acidothermus cellulolyticus]
Purification: recombinant enzyme Xyn10B 10fold from Escherichia coli strain BL21 CodonPlus (RIPL) to homogeneity by adsorption chromatography on amorphous cellulose resin, dialysis, and ultrafiltration [Acidothermus cellulolyticus]
Application: food industry (the enzyme is important for industrial applications such as pretreatment of poultry cereals, bio-bleaching of wood pulp and degradation of plant biomass) [Acidothermus cellulolyticus]

Wu, B.; Yu, Q.; Chang, S.; Pedroso, M.M.; Gao, Z.; He, B.; Schenk, G. Expansin assisted bio-affinity immobilization of endoxylanase from Bacillus subtilis onto corncob residue Characterization and efficient production of xylooligosaccharides (2019), Food Chem., 282, 101-108 .
Organisms: Bacillus subtilis
Substrates and products: xylan + H2O -> xylobiose + xylotriose + xylotetraose (the hydrolysis products are mainly xylobiose (57.5% with immobilized enzyme, 36.1% with soluble enzyme) and xylotriose (38.4% with immobilized enzyme, 48.7% with soluble enzyme)); xylooligosaccharides + H2O -> ?
Function: a one-step method to immobilize xylanase onto cellulosic material by fusion of expansin from Bacillus subtilis to xylanase LC9 without the requirement of prior purification of enzyme is developed. Fusion enzyme EXLXR2-XYN is specifically adsorbed onto corncob residue with high loading capacity due to bio-affinity adsorption of expansin onto cellulose. The immobilization yield is close to 100%, with a recovered activity of 82.4%
pH optimum: 6.5 (immobilized enzyme and soluble enzyme)
Temperature optimum: 60 °C (immobilized enzyme and soluble enzyme)
Temperature range: 30-70 °C (30°C: immobilized enzyme shows about 50% of maximal activity, soluble enzyme shows about 40% of maximal activity. 70°C: immobilized enzyme shows about 65% of maximal activity, soluble enzyme shows about 50% of maximal activity)
Thermal stability: 70 °C (3 h, immobilized enzyme retains 45.3% of its activity, soluble enzyme retains 16.3% of its activity)
Stability: the immobilized enzyme retains more than 70% of its initial capability for xylooligosaccharide production after five reaction cycles

Basit, A.; Liu, J.; Miao, T.; Zheng, F.; Rahim, K.; Lou, H.; Jiang, W. Characterization of two endo-beta-1, 4-xylanases from Myceliophthora thermophila and their saccharification efficiencies, synergistic with commercial cellulase (2018), Front. Microbiol., 9, 233 .
Organisms: Thermothelomyces thermophilus, Thermothelomyces thermophilus ATCC 42464, Thermothelomyces thermophilus BCRC 31852, Thermothelomyces thermophilus DSM 1799
Substrates and products: the enzyme significantly cooperates with a commercial cellulase, it perfoms saccharification of the pretreated corn stover [Thermothelomyces thermophilus, Thermothelomyces thermophilus ATCC 42464, Thermothelomyces thermophilus BCRC 31852, Thermothelomyces thermophilus DSM 1799]; xylan + H2O -> ? (RBB-xylan as substrate) [Thermothelomyces thermophilus, Thermothelomyces thermophilus ATCC 42464, Thermothelomyces thermophilus BCRC 31852, Thermothelomyces thermophilus DSM 1799]
Metals and ions: Mg2+ (activates) [Thermothelomyces thermophilus]; Mn2+ (activates) [Thermothelomyces thermophilus]
Activators (+): the enzyme activity is not affected by EDTA [Thermothelomyces thermophilus]
Inhibitors (-): Cu2+ [Thermothelomyces thermophilus]; the enzyme activity is not affected by EDTA; the enzyme activity is not affected by EDTA [Thermothelomyces thermophilus]; Ni2+ [Thermothelomyces thermophilus]; Zn2+ [Thermothelomyces thermophilus]
KM: Km is 5.67 mg/ml [Thermothelomyces thermophilus]; Km is 8.80 mg/ml [Thermothelomyces thermophilus]
Specific activity: 1412.5 µmol/min/mg (purified recombinant enzyme, pH 7.0, 60°C) [Thermothelomyces thermophilus]; 1533.7 µmol/min/mg (purified recombinant enzyme, pH 6.0, 60°C) [Thermothelomyces thermophilus]
Function: evolution (the enzyme belongs to the glycosyl hydrolase family 11, GH11) [Thermothelomyces thermophilus]; multiple template-based enzyme structure homology modeling [Thermothelomyces thermophilus]
Post-translational modification: glycoprotein (MYCTH_49824 has one O-glycosylation site (at residue 40) and four N-glycosylation sites (resides 20, 33, 101, 107)) [Thermothelomyces thermophilus]; glycoprotein (MYCTH_56237 has two putative O-glycosylation sites (residues 35 and 37) and one N-glycosylation site (Asn22)) [Thermothelomyces thermophilus]
pH optimum: 6 (recombinant enzyme) [Thermothelomyces thermophilus]; 7 (recombinant enzyme) [Thermothelomyces thermophilus]
Temperature optimum: 60 °C (recombinant enzyme) [Thermothelomyces thermophilus]
pH stability: 2-12 (purified recombinant enzyme, 60 min, room temperature, MYCTH_49824 retains nearly 70% activity) [Thermothelomyces thermophilus]; 2-12 (purified recombinant enzyme, 60 min, room temperature, MYCTH_56237 retains nearly 70% activity) [Thermothelomyces thermophilus]
Thermal stability: 70 °C (purified recombinant enzyme, 30 min, 60% activity remaining) [Thermothelomyces thermophilus]
Cloning: gene MYCTH_49824, DNA and amino acid sequence determination and analysis, phylogenetic analysis, recombinant expression of His-tagged enzyme in Pichia pastoris strain X33 under control of an AOX1 promoter [Thermothelomyces thermophilus]; gene MYCTH_56237, DNA and amino acid sequence determination and analysis, phylogenetic analysis, recombinant expression of His-tagged enzyme in Pichia pastoris strain X33 under control of an AOX1 promoter [Thermothelomyces thermophilus]
Purification: recombinant His-tagged enzyme from Pichia pastoris strain X33 by nickel affinity chromatography [Thermothelomyces thermophilus]

Gil-Duran, C.; Ravanal, M.C.; Ubilla, P.; Vaca, I.; Chavez, R. Heterologous expression, purification and characterization of a highly thermolabile endoxylanase from the Antarctic fungus Cladosporium sp (2018), Fungal Biol., 122, 875-882 .
Organisms: Cladosporium sp.
Substrates and products: arabinoxylan + H2O -> xylobiose + xylotriose + xylotetraose + ? (the enzyme is most active on xylans with high content of arabinose (rye arabinoxylan and wheat arabinoxylan) than on xylans with low content of arabinose (oat spelts xylan, birchwood xylan and beechwood xylan). It releases xylooligosaccharides but not xylose, indicating that XynA is an endoxylanase); beechwood xylan + H2O -> ? (62.6% activity compared to rye arabinoxylan); birchwood xylan + H2O -> ? (32.4% activity compared to rye arabinoxylan); the enzyme is more active on xylans with high content of arabinose (rye arabinoxylan and wheat arabinoxylan) than on xylans with low content of arabinose (oat spelts xylan, birchwood xylan and beechwood xylan); oat spelt xylan + H2O -> ? (61.9% activity compared to rye arabinoxylan); rye arabinoxylan + H2O -> ? (best substrate); wheat arabinoxylan + H2O -> ? (92.0% activity compared to rye arabinoxylan); xylan + H2O -> xylobiose + xylotriose + xylotetraose + ? (the enzyme is most active on xylans with high content of arabinose (rye arabinoxylan and wheat arabinoxylan) than on xylans with low content of arabinose (oat spelts xylan, birchwood xylan and beechwood xylan). It releases xylooligosaccharides but not xylose, indicating that XynA is an endoxylanase)
Specific activity: 728 µmol/min/mg (purified extracellular recombinant enzyme, pH 6.0, 50°C, substrate rye arabinoxylan)
Function: evolution (the enzyme belongs to the glycoside hydrolase family 10, GH10)
Source tissue: mycelium (Cladosporium sp. is grown on CM medium at 15°C and 180 rpm during 72 h)
Post-translational modification: no N- or O-glycosylations sites are detected by bioinformatics tools; no glycoprotein (no N- or O-glycosylations sites are detected by bioinformatic tools)
Subunits: x * 34441, sequence calculation, x * 37000, recombinant extracellular His- and c-myc-tagged enzyme, SDS-PAGE
Molecular weight: 34400 Da (calculated from sequence); 37000 Da (SDS-PAGE)
pH optimum: 6-7
pH range: 5-8 (pH 5.0: about 60% of maximal activity, pH 8.0: about 35% of maximal activity)
Temperature optimum: 50 °C
Temperature range: 20-60 °C (20°C: about 40% of maximal activity, 60°C: about 35% of maximal activity)
Thermal stability: 5-25 °C (purified recombinant enzyme, 3 h, over 90% activity remaining); 30 °C (3 h, 50% loss of activity); 30 °C (purified recombinant enzyme, 3 h, loss of 50% activity); 35 °C (1 h, 50% loss of activity); 35 °C (purified recombinant enzyme, 1 h, loss of 50% activity); 40 °C (20-30 min, complete inactivation); 40 °C (purified recombinant enzyme, 20-30 min, complete inactivation)
Cloning: expressed in Pichia pastoris; gene xynA, DNA and amino acid sequence determination and analysis, sequence comparisons and phylogenetic tree, recombinant expression of His- and c-myc-tagged enzyme in Pichia pastoris strain GS115, the enzyme is secreted
Purification: recombinant extracellular His- and c-myc-tagged enzyme from Pichia pastoris strain GS115 by anion exchange and cation exchange chromatography

Chen, C.C.; Gao, G.J.; Kao, A.L.; Tsai, Z.C. Bi-functional fusion enzyme (EG-M-Xyn)EG-M-Xyn displaying endoglucanase and xylanase activities and its utility in improving lignocellulose degradation (2018), Int. J. Biol. Macromol., 111, 722-729 .
Organisms: Thermomyces lanuginosus
Substrates and products: avicel + H2O -> ? (fusion enzyme (EG-M-Xyn) of endoglucanase (cellulase) from Teleogryllus emma and xylanase from Thermomyces lanuginosus); barley glucan + H2O -> ? (fusion enzyme (EG-M-Xyn) of endoglucanase (cellulase) from Teleogryllus emma and xylanase from Thermomyces lanuginosus); beechwood xylan + H2O -> ? (fusion enzyme (EG-M-Xyn) of endoglucanase (cellulase) from Teleogryllus emma and xylanase from Thermomyces lanuginosus); birchwood xylan + H2O -> ? (fusion enzyme (EG-M-Xyn) of endoglucanase (cellulase) from Teleogryllus emma and xylanase from Thermomyces lanuginosus); carboxymethyl cellulose + H2O -> ? (fusion enzyme (EG-M-Xyn) of endoglucanase (cellulase) from Teleogryllus emma and xylanase from Thermomyces lanuginosus)
Metals and ions: Ca2+ (5 mM, 1.3fold activation of activity with carboxymethyl cellulose, 1.1fold activation of xylanase activity, fusion enzyme (EG-M-Xyn) of endoglucanase (cellulase) from Teleogryllus emma and xylanase from Thermomyces lanuginosus); Co2+ (5 mM, 3.3fold activation of activity with carboxymethyl cellulose, 1.4fold activation of xylanase activity, fusion enzyme (EG-M-Xyn) of endoglucanase (cellulase) from Teleogryllus emma and xylanase from Thermomyces lanuginosus); Cu2+ (5 mM, 1.6fold activation of activity with carboxymethyl cellulose, 16.4% inhibition of xylanase activity, fusion enzyme (EG-M-Xyn) of endoglucanase (cellulase) from Teleogryllus emma and xylanase from Thermomyces lanuginosus); Fe2+ (5 mM, 2.9fold activation of activity with carboxymethyl cellulose, 6.7% inhibition of xylanase activity, fusion enzyme (EG-M-Xyn) of endoglucanase (cellulase) from Teleogryllus emma and xylanase from Thermomyces lanuginosus); Fe3+ (5 mM, 1.1fold activation of activity with carboxymethyl cellulose, 9.1% inhibition of xylanase activity, fusion enzyme (EG-M-Xyn) of endoglucanase (cellulase) from Teleogryllus emma and xylanase from Thermomyces lanuginosus); K+ (5 mM, 1.3fold activation of activity with carboxymethyl cellulose, 13% inhibition of xylanase activity, fusion enzyme (EG-M-Xyn) of endoglucanase (cellulase) from Teleogryllus emma and xylanase from Thermomyces lanuginosus); Mg2+ (5 mM, 2.3fold activation of activity with carboxymethyl cellulose, 6.5% inhibition of xylanase activity, fusion enzyme (EG-M-Xyn) of endoglucanase (cellulase) from Teleogryllus emma and xylanase from Thermomyces lanuginosus); Mn2+ (5 mM, 6.6fold activation of activity with carboxymethyl cellulose, 1.6fold activation of xylanase activity, fusion enzyme (EG-M-Xyn) of endoglucanase (cellulase) from Teleogryllus emma and xylanase from Thermomyces lanuginosus); Na+ (5 mM, 1.3fold activation of activity with carboxymethyl cellulose, 6% inhibition of xylanase activity, fusion enzyme (EG-M-Xyn) of endoglucanase (cellulase) from Teleogryllus emma and xylanase from Thermomyces lanuginosus); Zn2+ (5 mM, 1.7fold activation of activity with carboxymethyl cellulose, no effect on xylanase activity, fusion enzyme (EG-M-Xyn) of endoglucanase (cellulase) from Teleogryllus emma and xylanase from Thermomyces lanuginosus)
Activators (+): acetone (5%, 4.3fold activation of activity with carboxymethyl cellulose, slight activation of xylanase activity (to 104.6% of control), fusion enzyme (EG-M-Xyn) of endoglucanase (cellulase) from Teleogryllus emma and xylanase from Thermomyces lanuginosus); butanol (5%, 1.1fold activation of activity with carboxymethyl cellulose, 73% inhibition of xylanase activity, fusion enzyme (EG-M-Xyn) of endoglucanase (cellulase) from Teleogryllus emma and xylanase from Thermomyces lanuginosus); EDTA (5 mM, 90.6% inhibition of activity with carboxymethyl cellulose, 1.1fold activation of xylanase activity, fusion enzyme (EG-M-Xyn) of endoglucanase (cellulase) from Teleogryllus emma and xylanase from Thermomyces lanuginosus); glycerol (5%, 8.2fold activation of activity with carboxymethyl cellulose, 10% inhibition of xylanase activity, fusion enzyme (EG-M-Xyn) of endoglucanase (cellulase) from Teleogryllus emma and xylanase from Thermomyces lanuginosus); SDS (1%, 5.7fold activation of activity with carboxymethyl cellulose, 4.5fold activation of xylanase activity, fusion enzyme (EG-M-Xyn) of endoglucanase (cellulase) from Teleogryllus emma and xylanase from Thermomyces lanuginosus)
Inhibitors (-): Cu2+ (5 mM, 1.6fold activation of activity with carboxymethyl cellulose, 16.4% inhibition of xylanase activity, fusion enzyme (EG-M-Xyn) of endoglucanase (cellulase) from Teleogryllus emma and xylanase from Thermomyces lanuginosus); EDTA (5 mM, 90.6% inhibition of activity with carboxymethyl cellulose, 1.1fold activation of xylanase activity, fusion enzyme (EG-M-Xyn) of endoglucanase (cellulase) from Teleogryllus emma and xylanase from Thermomyces lanuginosus); ethanol (5%, 16% inhibition of activity with carboxymethyl cellulose, 24% inhibition of xylanase activity, fusion enzyme (EG-M-Xyn) of endoglucanase (cellulase) from Teleogryllus emma and xylanase from Thermomyces lanuginosus); Fe2+ (5 mM, 2.9fold activation of activity with carboxymethyl cellulose, 6.7% inhibition of xylanase activity, fusion enzyme (EG-M-Xyn) of endoglucanase (cellulase) from Teleogryllus emma and xylanase from Thermomyces lanuginosus); Fe3+ (5 mM, 1.1fold activation of activity with carboxymethyl cellulose, 9.1% inhibition of xylanase activity, fusion enzyme (EG-M-Xyn) of endoglucanase (cellulase) from Teleogryllus emma and xylanase from Thermomyces lanuginosus); Isopropanol (5%, 21.6% inhibition of activity with carboxymethyl cellulose, 53% inhibition of xylanase activity, fusion enzyme (EG-M-Xyn) of endoglucanase (cellulase) from Teleogryllus emma and xylanase from Thermomyces lanuginosus); K+ (5 mM, 1.3fold activation of activity with carboxymethyl cellulose, 13% inhibition of xylanase activity, fusion enzyme (EG-M-Xyn) of endoglucanase (cellulase) from Teleogryllus emma and xylanase from Thermomyces lanuginosus); methanol (5%, 26.5% inhibition of activity with carboxymethyl cellulose, 13.5% inhibition of xylanase activity, fusion enzyme (EG-M-Xyn) of endoglucanase (cellulase) from Teleogryllus emma and xylanase from Thermomyces lanuginosus); Mg2+ (5 mM, 2.3fold activation of activity with carboxymethyl cellulose, 6.5% inhibition of xylanase activity, fusion enzyme (EG-M-Xyn) of endoglucanase (cellulase) from Teleogryllus emma and xylanase from Thermomyces lanuginosus); Na+ (5 mM, 1.3fold activation of activity with carboxymethyl cellulose, 6% inhibition of xylanase activity, fusion enzyme (EG-M-Xyn) of endoglucanase (cellulase) from Teleogryllus emma and xylanase from Thermomyces lanuginosus); NaN3 (0.1%, 45.2% inhibition of activity with carboxymethyl cellulose, 12.25% inhibition of xylanase activity, fusion enzyme (EG-M-Xyn) of endoglucanase (cellulase) from Teleogryllus emma and xylanase from Thermomyces lanuginosus)
KM: for carboxymethyl cellulose (Km-value: 6.8 mg/ml, fusion enzyme (EG-M-Xyn) of endoglucanase (cellulase) from Teleogryllus emma and xylanase from Thermomyces lanuginosus, pH 5.0, 70°C); for beechwood xylan (Km-value: 60.6 mg/ml, fusion enzyme (EG-M-Xyn) of endoglucanase (cellulase) from Teleogryllus emma and xylanase from Thermomyces lanuginosus, pH 5.0, 70°C)
Variants: fusion enzyme (EG-M-Xyn) of endoglucanase (cellulase) from Teleogryllus emma and xylanase from Thermomyces lanuginosus
Molecular weight: 75500 Da (gel filtration, fusion enzyme (EG-M-Xyn) of endoglucanase (cellulase) from Teleogryllus emma and xylanase from Thermomyces lanuginosus)
pH optimum: 3.5 (carboxymethyl cellulase activity of the fusion enzyme (EG-M-Xyn) of endoglucanase (cellulase) from Teleogryllus emma and xylanase from Thermomyces lanuginosus and of the parental endoglucanase); 7 (xylanase activity of the fusion enzyme (EG-M-Xyn) of endoglucanase (cellulase) from Teleogryllus emma and xylanase from Thermomyces lanuginosus)
Temperature optimum: 50 °C (carboxymethyl cellulase activity of the fusion enzyme (EG-M-Xyn) of endoglucanase (cellulase) from Teleogryllus emma and xylanase from Thermomyces lanuginosus and of the parental endoglucanase); 65 °C (parental xylanase); 70 °C (xylanase activity of the fusion enzyme (EG-M-Xyn) of endoglucanase (cellulase) from Teleogryllus emma and xylanase from Thermomyces lanuginosus)
Thermal stability: 50 °C (t1/2: 173 min, fusion enzyme (EG-M-Xyn) of endoglucanase (cellulase) from Teleogryllus emma and xylanase from Thermomyces lanuginosus, endoglucanase activity); 50 °C (t1/2: 693 min, fusion enzyme (EG-M-Xyn) of endoglucanase (cellulase) from Teleogryllus emma and xylanase from Thermomyces lanuginosus, xylanase activity); 60 °C (t1/2: 16 min, fusion enzyme (EG-M-Xyn) of endoglucanase (cellulase) from Teleogryllus emma and xylanase from Thermomyces lanuginosus, endoglucanase activity); 60 °C (t1/2: 347 min, fusion enzyme (EG-M-Xyn) of endoglucanase (cellulase) from Teleogryllus emma and xylanase from Thermomyces lanuginosus, xylanase activity); 70 °C (t1/2: 15 min, fusion enzyme (EG-M-Xyn) of endoglucanase (cellulase) from Teleogryllus emma and xylanase from Thermomyces lanuginosus, endoglucanase activity); 70 °C (t1/2: 231 min, fusion enzyme (EG-M-Xyn) of endoglucanase (cellulase) from Teleogryllus emma and xylanase from Thermomyces lanuginosus, xylanase activity); 80 °C (t1/2: 12 min, fusion enzyme (EG-M-Xyn) of endoglucanase (cellulase) from Teleogryllus emma and xylanase from Thermomyces lanuginosus, endoglucanase activity); 80 °C (t1/2: 63 min, fusion enzyme (EG-M-Xyn) of endoglucanase (cellulase) from Teleogryllus emma and xylanase from Thermomyces lanuginosus, xylanase activity); 90 °C (t1/2: 12 min, fusion enzyme (EG-M-Xyn) of endoglucanase (cellulase) from Teleogryllus emma and xylanase from Thermomyces lanuginosus, endoglucanase activity); 90 °C (t1/2: 20 min, fusion enzyme (EG-M-Xyn) of endoglucanase (cellulase) from Teleogryllus emma and xylanase from Thermomyces lanuginosus, xylanase activity)
Cloning: expression of the fusion enzyme (EG-M-Xyn) of endoglucanase (cellulase) from Teleogryllus emma and xylanase from Thermomyces lanuginosus in Yarrowia lipolytica
Purification: fusion enzyme (EG-M-Xyn) of endoglucanase (cellulase) from Teleogryllus emma and xylanase from Thermomyces lanuginosus
Application: biofuel production (the fusion enzyme (EG-M-Xyn) of endoglucanase (cellulase) from Teleogryllus emma and xylanase from Thermomyces lanuginosus has great potential in generating fermentable sugars from renewable agro-residues for biofuel and fine chemical industry. Application of the fusion enzyme (EG-M-Xyn)in combination with Ctec2 (commercial enzyme) in the saccharification leads to a 10-20% net increase in fermentable sugars liberated from pretreated rice straw in comparison to the Ctec2 alone); industry (the fusion enzyme (EG-M-Xyn) of endoglucanase (cellulase) from Teleogryllus emma and xylanase from Thermomyces lanuginosus has great potential in generating fermentable sugars from renewable agro-residues for biofuel and fine chemical industry. Application of the fusion enzyme (EG-M-Xyn)in combination with Ctec2 (commercial enzyme) in the saccharification leads to a 10-20% net increase in fermentable sugars liberated from pretreated rice straw in comparison to the Ctec2 alone)

Sharma, S.; Sharma, V.; Nargotra, P.; Bajaj, B.K. Process desired functional attributes of an endoxylanase of GH10 family from a new strain of Aspergillus terreus S9 (2018), Int. J. Biol. Macromol., 115, 663-671 .
Organisms: Aspergillus terreus, Aspergillus terreus S9
Substrates and products: no activity against synthetic o- and p-nitrophenyl derivatives of xylose and glucopyranose, carboxylmethylcellulose, locust bean gum, avicel, and laminarin [Aspergillus terreus, Aspergillus terreus S9]; xylan + H2O -> xylobiose + xylotriose + xylotetraose + xylopentaose + xylohexaose + xyloheptaose + xylooctaose + xylononaose (oat spelt xylan and birchwood xylan) [Aspergillus terreus, Aspergillus terreus S9]
Metals and ions: Ca2+ (10 mM, slight activation) [Aspergillus terreus]; K+ (10 mM, slight activation) [Aspergillus terreus]; Mn2+ (10 mM, slight activation) [Aspergillus terreus]
Activators (+): CTAB (activity is slightly enhanced) [Aspergillus terreus]; Tween-80 (activity is slightly enhanced) [Aspergillus terreus]
Inhibitors (-): Co2+ (10 mM, 25% inhibition) [Aspergillus terreus]; Cu2+ (10 mM, 66% inhibition) [Aspergillus terreus]; EDTA (10 mM, 67% inhibition) [Aspergillus terreus]; Fe2+ (10 mM, 14% inhibition) [Aspergillus terreus]; Hg2+ (10 mM, 70% inhibition) [Aspergillus terreus]; Mg2+ (10 mM, 3% inhibition) [Aspergillus terreus]; PMSF (10 mM, 53% inhibition) [Aspergillus terreus]; SDS (10 mM, 70% inhibition) [Aspergillus terreus]; Zn2+ (10 mM, 40% inhibition) [Aspergillus terreus]
KM: for xylan (Km-value: 2.94 mg/ml, pH and temperature not specified in the publication) [Aspergillus terreus]
kcat: 1587.28 s-1 for xylan (pH and temperature not specified in the publication) [Aspergillus terreus]
Subunits: x * 33000, SDS-PAGE [Aspergillus terreus]
Molecular weight: 33000 Da (SDS-PAGE) [Aspergillus terreus]
pH optimum: 9 [Aspergillus terreus]
pH range: 6-11 (pH 6.0: 70% of maximal activity, pH 11.0: 58.3% of maximal activity) [Aspergillus terreus]
pH stability: 6-10 (90 min, the enzyme retains 75-85% of its initial activity) [Aspergillus terreus]; 8 (90 min, enzyme retains 95.12% of its initial activity) [Aspergillus terreus]; 11 (90 min, enzyme retains 38.75% of its initial activity) [Aspergillus terreus]

Enzyme: EC 3.2.1.8: endo-1,4-beta-xylanase.
Wang 2018, Names used: Abf62A-Axe6A [Ruminiclostridium josui]; endoxylanase [Ruminiclostridium josui]
Kim 2016, Protein: F1KBQ3 [Paenibacillus terrae, Paenibacillus terrae HPL-003]
Shahid 2018, Protein: Acel_0180 (A0LR95) [Acidothermus cellulolyticus, Acidothermus cellulolyticus 11B, Acidothermus cellulolyticus ATCC 43068]
Shahid 2018, Names used: Acel_0180 [Acidothermus cellulolyticus]; endo-xylanase [Acidothermus cellulolyticus]; xylanase 10B [Acidothermus cellulolyticus]; Xyn10B [Acidothermus cellulolyticus]; Xyn10B (the trifunctional enzyme exhibits endo-xylanase, arabinofuranosidase and acetyl xylan esterase activities) [Acidothermus cellulolyticus]
Wu 2019, Protein: A0A172MAU1
Wu 2019, Names used: xylanase LC9
Basit 2018, Protein: MYCTH_49824 (G2QDB9), MYCTH_56237 (G2QIK8) (MYCTH_49824 (G2QDB9): i.e. Sporotrichum thermophile; MYCTH_56237 (G2QIK8): i.e. Sporotrichum thermophile) [Thermothelomyces thermophilus, Thermothelomyces thermophilus ATCC 42464, Thermothelomyces thermophilus BCRC 31852, Thermothelomyces thermophilus DSM 1799]
Basit 2018, Names used: endo-beta-1, 4-xylanase [Thermothelomyces thermophilus]; MYCTH_49824 [Thermothelomyces thermophilus]; MYCTH_56237 [Thermothelomyces thermophilus]
Gil-Duran 2018, Protein: A0A346PXS9 (A0A346PXS9: isolated from Antarctica)
Gil-Duran 2018, Names used: beta-xylanase; endoxylanase; XynA
Chen 2018, Protein: XYNA (O43097)